Organism: Aeromonas salmonicida subsp. salmonicida A449
Source: RegPrecise 3
Regulator type: RNA regulatory element
Size: 9 genes in 2 operons
Method: comparative genomics reconstruction; positions are relative to the first gene's start codon

Regulated operons:
Operon thiB-thiP-thiQ
  Element: TTTCTCAAACGGGGT... at -195 (score 64.1)
  thiB (ASA_3415): Thiamin ABC transporter, substrate-binding component
  thiP (ASA_3416): Thiamin ABC transporter, transmembrane component
  thiQ (ASA_3417): Thiamin ABC transporter, ATPase component
Operon thiC-thiDE-thiF-thiS-thiG-thiH
  Element: CGCCATCTTGTCGGA... at -377 (score 61)
  thiC (ASA_3905): Thiamin biosynthesis protein ThiC
  thiDE (ASA_3904): Phosphomethylpyrimidine kinase (EC 2.7.4.7) / Thiamin-phosphate pyrophosphorylase (EC 2.5.1.3)
  thiF (ASA_3903): Sulfur carrier protein adenylyltransferase ThiF
  thiS (ASA_3902): Sulfur carrier protein ThiS
  thiG (ASA_3901): Thiazole biosynthesis protein ThiG
  thiH (ASA_3900): Thiazole biosynthesis protein ThiH

Regulon: TPP regulon
Biological process: Thiamine biosynthesis
Effector: Thiamine pyrophosphate
Regulator family: RF00059
Regulog: TPP - Psychromonadaceae/Aeromonadales
